Organism: Homo sapiens (part 3 of 3)

Steps (the source gives no order), 28 in all:

(26) Association of procollagen type IV
Equation: Alpha-4(IV) chains + 2 Alpha-1(IV) chains + Alpha-6(IV) chains + Alpha-2(IV) chains + Alpha-3(IV) chains + 3 Alpha-5(IV) chains -> C-linked procollagen type IV trimers
Takes place in: endoplasmic reticulum lumen
The C-terminal propeptide is essential for the association of three alpha chains into a trimeric non-helical procollagen. Alignment determines the composition of the trimer, brings the individual chains into the correct register and initiates formation of the triple helix at the C-terminus, which then proceeds to the N-terminus in a zipper-like fashion (Engel & Prockop 1991). Most early refolding studies were performed with collagen type III which contains a disulfide linkage at the C-terminus of its triple helix (Bächinger et al. 1978, Bruckner et al. 1978) that acts as a permanent linker even after removal of the non-collagenous domains.
Mutations within the C-propeptides further suggest that they are crucial for the correct interaction of the three polypeptide chains and for subsequent correct folding (refs. in Boudko et al. 2011).
Where:
  Alpha-4(IV) chains = any of 3x4Hyp-3Hyp-GalHyl-COL4A4, 3x4Hyp-3Hyp-5Hyl-COL4A4, 3x4Hyp-3Hyp-GlcGalHyl-COL4A4, 3x4Hyp-3Hyp-COL4A4, 3x4Hyp-GalHyl-COL4A4, 3x4Hyp-5Hyl-COL4A4, 3x4Hyp-GlcGalHyl-COL4A4, 3x4Hyp-COL4A4, GalHyl-COL4A4, 5Hyl-COL4A4, COL4A4, GlcGalHyl-COL4A4
  3x4Hyp-3Hyp-GalHyl-COL4A4: with 3 x (2S,4R)-4-hydroxyproline, (2S,3S)-3-hydroxyproline, O5-galactosyl-L-hydroxylysine
  3x4Hyp-3Hyp-5Hyl-COL4A4: with 3 x (2S,4R)-4-hydroxyproline, (2S,3S)-3-hydroxyproline, (2S,5R)-5-hydroxylysine
  3x4Hyp-3Hyp-GlcGalHyl-COL4A4: with 3 x (2S,4R)-4-hydroxyproline, (2S,3S)-3-hydroxyproline, O5-glucosylgalactosyl-L-hydroxylysine
  3x4Hyp-3Hyp-COL4A4: with 3 x (2S,4R)-4-hydroxyproline, (2S,3S)-3-hydroxyproline
  3x4Hyp-GalHyl-COL4A4: with 3 x (2S,4R)-4-hydroxyproline, O5-galactosyl-L-hydroxylysine
  3x4Hyp-5Hyl-COL4A4: with 3 x (2S,4R)-4-hydroxyproline, (2S,5R)-5-hydroxylysine
  3x4Hyp-GlcGalHyl-COL4A4: with 3 x (2S,4R)-4-hydroxyproline, O5-glucosylgalactosyl-L-hydroxylysine
  3x4Hyp-COL4A4: with 3 x (2S,4R)-4-hydroxyproline
  GalHyl-COL4A4: with O5-galactosyl-L-hydroxylysine
  5Hyl-COL4A4: with (2S,5R)-5-hydroxylysine
  GlcGalHyl-COL4A4: with O5-glucosylgalactosyl-L-hydroxylysine
  Alpha-1(IV) chains = any of 3x4Hyp-3Hyp-GalHyl-COL4A1(28-1669), 3x4Hyp-3Hyp-5Hyl-COL4A1(28-1669), 3x4Hyp-3Hyp-GlcGalHyl-COL4A1(28-1669), 3x4Hyp-3Hyp-COL4A1(28-1669), 3x4Hyp-GalHyl-COL4A1(28-1669), 3x4Hyp-5Hyl-COL4A1(28-1669), 3x4Hyp-GlcGalHyl-COL4A1(28-1669), 3x4Hyp-COL4A1(28-1669), GlcGalHyl-COL4A1(24-1669), COL4A1(24-1669), 5Hyl-COL4A1(28-1669), GalHyl-COL4A1(24-1669)
  3x4Hyp-3Hyp-GalHyl-COL4A1(28-1669): with 3 x (2S,4R)-4-hydroxyproline, (2S,3S)-3-hydroxyproline, O5-galactosyl-L-hydroxylysine
  3x4Hyp-3Hyp-5Hyl-COL4A1(28-1669): with 3 x (2S,4R)-4-hydroxyproline, (2S,3S)-3-hydroxyproline, (2S,5R)-5-hydroxylysine
  3x4Hyp-3Hyp-GlcGalHyl-COL4A1(28-1669): with 3 x (2S,4R)-4-hydroxyproline, (2S,3S)-3-hydroxyproline, O5-glucosylgalactosyl-L-hydroxylysine
  3x4Hyp-3Hyp-COL4A1(28-1669): with 3 x (2S,4R)-4-hydroxyproline, (2S,3S)-3-hydroxyproline
  3x4Hyp-GalHyl-COL4A1(28-1669): with 3 x (2S,4R)-4-hydroxyproline, O5-galactosyl-L-hydroxylysine
  3x4Hyp-5Hyl-COL4A1(28-1669): with 3 x (2S,4R)-4-hydroxyproline, (2S,5R)-5-hydroxylysine
  3x4Hyp-GlcGalHyl-COL4A1(28-1669): with 3 x (2S,4R)-4-hydroxyproline, O5-glucosylgalactosyl-L-hydroxylysine
  3x4Hyp-COL4A1(28-1669): with 3 x (2S,4R)-4-hydroxyproline
  GlcGalHyl-COL4A1(24-1669): with O5-glucosylgalactosyl-L-hydroxylysine
  5Hyl-COL4A1(28-1669): with (2S,5R)-5-hydroxylysine
  GalHyl-COL4A1(24-1669): with O5-galactosyl-L-hydroxylysine
  Alpha-6(IV) chains = any of 3x4Hyp-3Hyp-GalHyl-COL4A6, 3x4Hyp-3Hyp-5Hyl-COL4A6, 3x4Hyp-3Hyp-GlcGalHyl-COL4A6, 3x4Hyp-3Hyp-COL4A6, 3x4Hyp-GalHyl-COL4A6, 3x4Hyp-5Hyl-COL4A6, 3x4Hyp-GlcGalHyl-COL4A6, 3x4Hyp-COL4A6, GalHyl-COL4A6, 5Hyl-COL4A6, COL4A6, GlcGalHyl-COL4A6
  3x4Hyp-3Hyp-GalHyl-COL4A6: with 3 x (2S,4R)-4-hydroxyproline, (2S,3S)-3-hydroxyproline, O5-galactosyl-L-hydroxylysine
  3x4Hyp-3Hyp-5Hyl-COL4A6: with 3 x (2S,4R)-4-hydroxyproline, (2S,3S)-3-hydroxyproline, (2S,5R)-5-hydroxylysine
  3x4Hyp-3Hyp-GlcGalHyl-COL4A6: with 3 x (2S,4R)-4-hydroxyproline, (2S,3S)-3-hydroxyproline, O5-glucosylgalactosyl-L-hydroxylysine
  3x4Hyp-3Hyp-COL4A6: with 3 x (2S,4R)-4-hydroxyproline, (2S,3S)-3-hydroxyproline
  3x4Hyp-GalHyl-COL4A6: with 3 x (2S,4R)-4-hydroxyproline, O5-galactosyl-L-hydroxylysine
  3x4Hyp-5Hyl-COL4A6: with 3 x (2S,4R)-4-hydroxyproline, (2S,5R)-5-hydroxylysine
  3x4Hyp-GlcGalHyl-COL4A6: with 3 x (2S,4R)-4-hydroxyproline, O5-glucosylgalactosyl-L-hydroxylysine
  3x4Hyp-COL4A6: with 3 x (2S,4R)-4-hydroxyproline
  GalHyl-COL4A6: with O5-galactosyl-L-hydroxylysine
  5Hyl-COL4A6: with (2S,5R)-5-hydroxylysine
  GlcGalHyl-COL4A6: with O5-glucosylgalactosyl-L-hydroxylysine
  Alpha-2(IV) chains = any of 3x4Hyp-3Hyp-GalHyl-COL4A2(26-1712), 3x4Hyp-3Hyp-5Hyl-COL4A2(26-1712), 3x4Hyp-3Hyp-GlcGalHyl-COL4A2(26-1712), 3x4Hyp-3Hyp-COL4A2(26-1712), 3x4Hyp-GalHyl-COL4A2(26-1712), 3x4Hyp-5Hyl-COL4A2(26-1712), 3x4Hyp-GlcGalHyl-COL4A2(26-1712), 3x4Hyp-COL4A2(26-1712), GalHyl-COL4A2(26-1712), 5Hyl-COL4A2(26-1712), COL4A2(26-1712), GlcGalHyl-COL4A2(26-1712)
  3x4Hyp-3Hyp-GalHyl-COL4A2(26-1712): with 3 x (2S,4R)-4-hydroxyproline, (2S,3S)-3-hydroxyproline, O5-galactosyl-L-hydroxylysine
  3x4Hyp-3Hyp-5Hyl-COL4A2(26-1712): with 3 x (2S,4R)-4-hydroxyproline, (2S,3S)-3-hydroxyproline, (2S,5R)-5-hydroxylysine
  3x4Hyp-3Hyp-GlcGalHyl-COL4A2(26-1712): with 3 x (2S,4R)-4-hydroxyproline, (2S,3S)-3-hydroxyproline, O5-glucosylgalactosyl-L-hydroxylysine
  3x4Hyp-3Hyp-COL4A2(26-1712): with 3 x (2S,4R)-4-hydroxyproline, (2S,3S)-3-hydroxyproline
  3x4Hyp-GalHyl-COL4A2(26-1712): with 3 x (2S,4R)-4-hydroxyproline, O5-galactosyl-L-hydroxylysine
  3x4Hyp-5Hyl-COL4A2(26-1712): with 3 x (2S,4R)-4-hydroxyproline, (2S,5R)-5-hydroxylysine
  3x4Hyp-GlcGalHyl-COL4A2(26-1712): with 3 x (2S,4R)-4-hydroxyproline, O5-glucosylgalactosyl-L-hydroxylysine
  3x4Hyp-COL4A2(26-1712): with 3 x (2S,4R)-4-hydroxyproline
  GalHyl-COL4A2(26-1712): with O5-galactosyl-L-hydroxylysine
  5Hyl-COL4A2(26-1712): with (2S,5R)-5-hydroxylysine
  GlcGalHyl-COL4A2(26-1712): with O5-glucosylgalactosyl-L-hydroxylysine
  Alpha-3(IV) chains = any of 3x4Hyp-3Hyp-GalHyl-COL4A3(29-1670), 3x4Hyp-3Hyp-5Hyl-COL4A3(29-1670), 3x4Hyp-3Hyp-GlcGalHyl-COL4A3(29-1670), 3x4Hyp-3Hyp-COL4A3, 3x4Hyp-GalHyl-COL4A3(29-1670), 3x4Hyp-5Hyl-COL4A3, 3x4Hyp-GlcGalHyl-COL4A3(29-1670), 3x4Hyp-COL4A3, GalHyl-COL4A3, 5Hyl-COL4A3, COL4A3(29-1670), GlcGalHyl-COL4A3
  3x4Hyp-3Hyp-GalHyl-COL4A3(29-1670): with 3 x (2S,4R)-4-hydroxyproline, (2S,3S)-3-hydroxyproline, O5-galactosyl-L-hydroxylysine
  3x4Hyp-3Hyp-5Hyl-COL4A3(29-1670): with 3 x (2S,4R)-4-hydroxyproline, (2S,3S)-3-hydroxyproline, (2S,5R)-5-hydroxylysine
  3x4Hyp-3Hyp-GlcGalHyl-COL4A3(29-1670): with 3 x (2S,4R)-4-hydroxyproline, (2S,3S)-3-hydroxyproline, O5-glucosylgalactosyl-L-hydroxylysine
  3x4Hyp-3Hyp-COL4A3: with 3 x (2S,4R)-4-hydroxyproline, (2S,3S)-3-hydroxyproline
  3x4Hyp-GalHyl-COL4A3(29-1670): with 3 x (2S,4R)-4-hydroxyproline, O5-galactosyl-L-hydroxylysine
  3x4Hyp-5Hyl-COL4A3: with 3 x (2S,4R)-4-hydroxyproline, (2S,5R)-5-hydroxylysine
  3x4Hyp-GlcGalHyl-COL4A3(29-1670): with 3 x (2S,4R)-4-hydroxyproline, O5-glucosylgalactosyl-L-hydroxylysine
  3x4Hyp-COL4A3: with 3 x (2S,4R)-4-hydroxyproline
  GalHyl-COL4A3: with O5-galactosyl-L-hydroxylysine
  5Hyl-COL4A3: with (2S,5R)-5-hydroxylysine
  GlcGalHyl-COL4A3: with O5-glucosylgalactosyl-L-hydroxylysine
  Alpha-5(IV) chains = any of 3x4Hyp-3Hyp-GalHyl-COL4A5, 3x4Hyp-3Hyp-5Hyl-COL4A5, 3x4Hyp-3Hyp-GlcGalHyl-COL4A5, 3x4Hyp-3Hyp-COL4A5, 3x4Hyp-GalHyl-COL4A5, 3x4Hyp-5Hyl-COL4A5, 3x4Hyp-GlcGalHyl-COL4A5, 3x4Hyp-COL4A5, GalHyl-COL4A5, 5Hyl-COL4A5, COL4A5, GlcGalHyl-COL4A5
  3x4Hyp-3Hyp-GalHyl-COL4A5: with 3 x (2S,4R)-4-hydroxyproline, (2S,3S)-3-hydroxyproline, O5-galactosyl-L-hydroxylysine
  3x4Hyp-3Hyp-5Hyl-COL4A5: with 3 x (2S,4R)-4-hydroxyproline, (2S,3S)-3-hydroxyproline, (2S,5R)-5-hydroxylysine
  3x4Hyp-3Hyp-GlcGalHyl-COL4A5: with 3 x (2S,4R)-4-hydroxyproline, (2S,3S)-3-hydroxyproline, O5-glucosylgalactosyl-L-hydroxylysine
  3x4Hyp-3Hyp-COL4A5: with 3 x (2S,4R)-4-hydroxyproline, (2S,3S)-3-hydroxyproline
  3x4Hyp-GalHyl-COL4A5: with 3 x (2S,4R)-4-hydroxyproline, O5-galactosyl-L-hydroxylysine
  3x4Hyp-5Hyl-COL4A5: with 3 x (2S,4R)-4-hydroxyproline, (2S,5R)-5-hydroxylysine
  3x4Hyp-GlcGalHyl-COL4A5: with 3 x (2S,4R)-4-hydroxyproline, O5-glucosylgalactosyl-L-hydroxylysine
  3x4Hyp-COL4A5: with 3 x (2S,4R)-4-hydroxyproline
  GalHyl-COL4A5: with O5-galactosyl-L-hydroxylysine
  5Hyl-COL4A5: with (2S,5R)-5-hydroxylysine
  GlcGalHyl-COL4A5: with O5-glucosylgalactosyl-L-hydroxylysine
  C-linked procollagen type IV trimers = any of C-linked procollagen alpha-1(IV)X2 alpha-2(IV) trimer, C-linked procollagen alpha-5(IV)X2 alpha-6(IV) trimer, C-linked procollagen alpha-3(IV), alpha-4(IV) alpha-5(IV) trimer
  C-linked procollagen alpha-1(IV)X2 alpha-2(IV) trimer = complex of 2 Alpha-1(IV) chains, Alpha-2(IV) chains
  C-linked procollagen alpha-5(IV)X2 alpha-6(IV) trimer = complex of Alpha-6(IV) chains, 2 Alpha-5(IV) chains
  C-linked procollagen alpha-3(IV), alpha-4(IV) alpha-5(IV) trimer = complex of Alpha-4(IV) chains, Alpha-3(IV) chains, Alpha-5(IV) chains
Evidence (PubMed): 1867713, 710450, 22001560, 710449, 171650
Follows, from another pathway: P4HB:4-Hyp collagen propeptides dissociates; Prolyl 3-hydroxylases:Fe2+:3,4-Hyp collagen propeptides dissociates; Lysyl hydroxylated collagen propeptides dissociate from Lysyl hydroxylases; COLGALT1,COLGALT2:Galactosyl-hydroxylysyl collagen propeptides dissociates; PLOD3:Fe2+ dimer:Galactosyl-hydroxylysyl collagen propeptides dissociates; PLOD3:Fe2+ dimer:Glucosyl-galactosyl-hydroxylysyl collagen propeptides dissociates
Leads on, in another pathway, to: Procollagen triple helix formation

(27) Association of procollagen type V
Equation: 4 Alpha-3(V) propeptides + 3 Alpha-1(V) propeptides + 2 Alpha-2(V) propeptides -> C-linked procollagen type V trimers
Takes place in: endoplasmic reticulum lumen
The C-terminal region of the propeptide is required for the association of three alpha chains into a trimeric non-helical procollagen. Alignment determines the composition of the trimer, brings the individual chains into the correct register and initiates formation of the triple helix at the C-terminus, which then proceeds to the N-terminus in a zipper-like fashion (Engel & Prockop 1991). Most early refolding studies were performed with collagen type III which contains a disulfide linkage at the C-terminus of its triple helix (Bächinger et al. 1978, Bruckner et al. 1978) that acts as a permanent linker even after removal of the non-collagenous domains.
Mutations within the C-propeptides further suggest that they are crucial for the correct interaction of the three polypeptide chains and for subsequent correct folding (refs. in Boudko et al. 2011).
Where:
  Alpha-3(V) propeptides = any of 3x4Hyp-3Hyp-GalHyl-COL5A3, 3,4-Hyp 5-Hyl collagen alpha-3(V) propeptide (COL5A3), 3x4Hyp-3Hyp-GlcGalHyl-COL5A3, 3x4Hyp-3Hyp-COL5A3, 3x4Hyp-GalHyl-COL5A3, 3x4Hyp-5Hyl-COL5A3, 3x4Hyp-GlcGalHyl-COL5A3, 3x4Hyp-COL5A3, GalHyl-COL5A3, 5Hyl-COL5A3, COL5A3, GlcGalHyl-COL5A3
  3x4Hyp-3Hyp-GalHyl-COL5A3: with 3 x (2S,4R)-4-hydroxyproline, (2S,3S)-3-hydroxyproline, O5-galactosyl-L-hydroxylysine
  3,4-Hyp 5-Hyl collagen alpha-3(V) propeptide (COL5A3): with 3 x (2S,4R)-4-hydroxyproline, (2S,3S)-3-hydroxyproline, (2S,5R)-5-hydroxylysine
  3x4Hyp-3Hyp-GlcGalHyl-COL5A3: with 3 x (2S,4R)-4-hydroxyproline, (2S,3S)-3-hydroxyproline, O5-glucosylgalactosyl-L-hydroxylysine
  3x4Hyp-3Hyp-COL5A3: with 3 x (2S,4R)-4-hydroxyproline, (2S,3S)-3-hydroxyproline
  3x4Hyp-GalHyl-COL5A3: with 3 x (2S,4R)-4-hydroxyproline, O5-galactosyl-L-hydroxylysine
  3x4Hyp-5Hyl-COL5A3: with 3 x (2S,4R)-4-hydroxyproline, (2S,5R)-5-hydroxylysine
  3x4Hyp-GlcGalHyl-COL5A3: with 3 x (2S,4R)-4-hydroxyproline, O5-glucosylgalactosyl-L-hydroxylysine
  3x4Hyp-COL5A3: with 3 x (2S,4R)-4-hydroxyproline
  GalHyl-COL5A3: with O5-galactosyl-L-hydroxylysine
  5Hyl-COL5A3: with (2S,5R)-5-hydroxylysine
  GlcGalHyl-COL5A3: with O5-glucosylgalactosyl-L-hydroxylysine
  Alpha-1(V) propeptides = any of 3x4Hyp-3Hyp-GalHyl-COL5A1(38-1838), 3x4Hyp-3Hyp-5Hyl-COL5A1(38-1838), 3x4Hyp-3Hyp-GlcGalHyl-COL5A1(38-1838), 3x4Hyp-3Hyp-COL5A1(38-1838), 3x4Hyp-GalHyl-COL5A1(38-1838), 3x4Hyp-5Hyl-COL5A1(38-1838), 3x4Hyp-GlcGalHyl-COL5A1(38-1838), 3x4Hyp-COL5A1(38-1838), GalHyl-COL5A1(38-1838), 5Hyl-COL5A1(38-1838), COL5A1(38-1838), GlcGalHyl-COL5A1(38-1838)
  3x4Hyp-3Hyp-GalHyl-COL5A1(38-1838): with 3 x (2S,4R)-4-hydroxyproline, (2S,3S)-3-hydroxyproline, O5-galactosyl-L-hydroxylysine
  3x4Hyp-3Hyp-5Hyl-COL5A1(38-1838): with 3 x (2S,4R)-4-hydroxyproline, (2S,3S)-3-hydroxyproline, (2S,5R)-5-hydroxylysine
  3x4Hyp-3Hyp-GlcGalHyl-COL5A1(38-1838): with 3 x (2S,4R)-4-hydroxyproline, (2S,3S)-3-hydroxyproline, O5-glucosylgalactosyl-L-hydroxylysine
  3x4Hyp-3Hyp-COL5A1(38-1838): with 3 x (2S,4R)-4-hydroxyproline, (2S,3S)-3-hydroxyproline
  3x4Hyp-GalHyl-COL5A1(38-1838): with 3 x (2S,4R)-4-hydroxyproline, O5-galactosyl-L-hydroxylysine
  3x4Hyp-5Hyl-COL5A1(38-1838): with 3 x (2S,4R)-4-hydroxyproline, (2S,5R)-5-hydroxylysine
  3x4Hyp-GlcGalHyl-COL5A1(38-1838): with 3 x (2S,4R)-4-hydroxyproline, O5-glucosylgalactosyl-L-hydroxylysine
  3x4Hyp-COL5A1(38-1838): with 3 x (2S,4R)-4-hydroxyproline
  GalHyl-COL5A1(38-1838): with O5-galactosyl-L-hydroxylysine
  5Hyl-COL5A1(38-1838): with (2S,5R)-5-hydroxylysine
  GlcGalHyl-COL5A1(38-1838): with O5-glucosylgalactosyl-L-hydroxylysine
  Alpha-2(V) propeptides = any of 3x4Hyp-3Hyp-GalHyl-COL5A2(27-1499), 3x4Hyp-3Hyp-5Hyl-COL5A2(27-1499), 3x4Hyp-3Hyp-GlcGalHyl-COL5A2(27-1499), 3x4Hyp-3Hyp-COL5A2(27-1499), 3x4Hyp-GalHyl-COL5A2(27-1499), 3x4Hyp-5Hyl-COL5A2(27-1499), 3x4Hyp-GlcGalHyl-COL5A2(27-1499), 3x4Hyp-COL5A2(27-1499), GalHyl-COL5A2(27-1499), 5Hyl-COL5A2(27-1499), COL5A2(27-1499), GlcGalHyl-COL5A2(27-1499)
  3x4Hyp-3Hyp-GalHyl-COL5A2(27-1499): with 3 x (2S,4R)-4-hydroxyproline, (2S,3S)-3-hydroxyproline, O5-galactosyl-L-hydroxylysine
  3x4Hyp-3Hyp-5Hyl-COL5A2(27-1499): with 3 x (2S,4R)-4-hydroxyproline, (2S,3S)-3-hydroxyproline, (2S,5R)-5-hydroxylysine
  3x4Hyp-3Hyp-GlcGalHyl-COL5A2(27-1499): with 3 x (2S,4R)-4-hydroxyproline, (2S,3S)-3-hydroxyproline, O5-glucosylgalactosyl-L-hydroxylysine
  3x4Hyp-3Hyp-COL5A2(27-1499): with 3 x (2S,4R)-4-hydroxyproline, (2S,3S)-3-hydroxyproline
  3x4Hyp-GalHyl-COL5A2(27-1499): with 3 x (2S,4R)-4-hydroxyproline, O5-galactosyl-L-hydroxylysine
  3x4Hyp-5Hyl-COL5A2(27-1499): with 3 x (2S,4R)-4-hydroxyproline, (2S,5R)-5-hydroxylysine
  3x4Hyp-GlcGalHyl-COL5A2(27-1499): with 3 x (2S,4R)-4-hydroxyproline, O5-glucosylgalactosyl-L-hydroxylysine
  3x4Hyp-COL5A2(27-1499): with 3 x (2S,4R)-4-hydroxyproline
  GalHyl-COL5A2(27-1499): with O5-galactosyl-L-hydroxylysine
  5Hyl-COL5A2(27-1499): with (2S,5R)-5-hydroxylysine
  GlcGalHyl-COL5A2(27-1499): with O5-glucosylgalactosyl-L-hydroxylysine
  C-linked procollagen type V trimers = any of C-linked procollagen alpha-1(V)X2 alpha-2(V) trimer, C-linked procollagen alpha-1-3(V) propeptide trimer, C-linked procollagen alpha-3(V) trimer
  C-linked procollagen alpha-1(V)X2 alpha-2(V) trimer = complex of 2 Alpha-1(V) propeptides, Alpha-2(V) propeptides
  C-linked procollagen alpha-1-3(V) propeptide trimer = complex of Alpha-3(V) propeptides, Alpha-1(V) propeptides, Alpha-2(V) propeptides
  C-linked procollagen alpha-3(V) trimer = complex of 3 Alpha-3(V) propeptides
Evidence (PubMed): 1867713, 710450, 22001560, 710449, 171650
Follows, from another pathway: P4HB:4-Hyp collagen propeptides dissociates; Prolyl 3-hydroxylases:Fe2+:3,4-Hyp collagen propeptides dissociates; Lysyl hydroxylated collagen propeptides dissociate from Lysyl hydroxylases; COLGALT1,COLGALT2:Galactosyl-hydroxylysyl collagen propeptides dissociates; PLOD3:Fe2+ dimer:Galactosyl-hydroxylysyl collagen propeptides dissociates; PLOD3:Fe2+ dimer:Glucosyl-galactosyl-hydroxylysyl collagen propeptides dissociates
Leads on, in another pathway, to: Procollagen triple helix formation

(28) Association of procollagen type XVII
Equation: 3 Alpha-1(XVII) chains -> C-linked procollagen type XVII trimer
Takes place in: endoplasmic reticulum lumen
The C-terminal propeptide region is needed for association of the three alpha chains into a trimeric non-helical procollagen. Alignment determines the composition of the trimer, brings the individual chains into the correct register and initiates formation of the triple helix at the C-terminus, which then proceeds to the N-terminus in a zipper-like fashion (Engel & Prockop 1991). Most early refolding studies were performed with collagen type III which contains a disulfide linkage at the C-terminus of its triple helix (Bächinger et al. 1978, Bruckner et al. 1978) that acts as a permanent linker even after removal of the non-collagenous domains.
Mutations within the C-propeptides further suggest that they are crucial for the correct interaction of the three polypeptide chains and for subsequent correct folding (refs. in Boudko et al. 2011).
Where:
  Alpha-1(XVII) chains = any of 3x4Hyp-3Hyp-GalHyl-COL17A1(1-1497), 3x4Hyp-3Hyp-5Hyl-COL17A1(1-1497), 3x4Hyp-3Hyp-GlcGalHyl-COL17A1(1-1497), 3x4Hyp-3Hyp-COL17A1(1-1497), 3x4Hyp-GalHyl-COL17A1(1-1497), 3x4Hyp-5Hyl-COL17A1(1-1497), 3x4Hyp-GlcGalHyl-COL17A1(1-1497), 3x4Hyp-COL17A1(1-1497), GalHyl-COL17A1(1-1497), 5Hyl-COL17A1(1-1497), COL17A1(1-1497), GlcGalHyl-COL17A1(1-1497)
  3x4Hyp-3Hyp-GalHyl-COL17A1(1-1497): with 3 x (2S,4R)-4-hydroxyproline, (2S,3S)-3-hydroxyproline, O5-galactosyl-L-hydroxylysine
  3x4Hyp-3Hyp-5Hyl-COL17A1(1-1497): with 3 x (2S,4R)-4-hydroxyproline, (2S,3S)-3-hydroxyproline, (2S,5R)-5-hydroxylysine
  3x4Hyp-3Hyp-GlcGalHyl-COL17A1(1-1497): with 3 x (2S,4R)-4-hydroxyproline, (2S,3S)-3-hydroxyproline, O5-glucosylgalactosyl-L-hydroxylysine
  3x4Hyp-3Hyp-COL17A1(1-1497): with 3 x (2S,4R)-4-hydroxyproline, (2S,3S)-3-hydroxyproline
  3x4Hyp-GalHyl-COL17A1(1-1497): with 3 x (2S,4R)-4-hydroxyproline, O5-galactosyl-L-hydroxylysine
  3x4Hyp-5Hyl-COL17A1(1-1497): with 3 x (2S,4R)-4-hydroxyproline, (2S,5R)-5-hydroxylysine
  3x4Hyp-GlcGalHyl-COL17A1(1-1497): with 3 x (2S,4R)-4-hydroxyproline, O5-glucosylgalactosyl-L-hydroxylysine
  3x4Hyp-COL17A1(1-1497): with 3 x (2S,4R)-4-hydroxyproline
  GalHyl-COL17A1(1-1497): with O5-galactosyl-L-hydroxylysine
  5Hyl-COL17A1(1-1497): with (2S,5R)-5-hydroxylysine
  GlcGalHyl-COL17A1(1-1497): with O5-glucosylgalactosyl-L-hydroxylysine
  C-linked procollagen type XVII trimer = complex of 3 Alpha-1(XVII) chains
Evidence (PubMed): 1867713, 710450, 22001560, 710449, 171650
Follows, from another pathway: P4HB:4-Hyp collagen propeptides dissociates; Prolyl 3-hydroxylases:Fe2+:3,4-Hyp collagen propeptides dissociates; Lysyl hydroxylated collagen propeptides dissociate from Lysyl hydroxylases; COLGALT1,COLGALT2:Galactosyl-hydroxylysyl collagen propeptides dissociates; PLOD3:Fe2+ dimer:Galactosyl-hydroxylysyl collagen propeptides dissociates; PLOD3:Fe2+ dimer:Glucosyl-galactosyl-hydroxylysyl collagen propeptides dissociates
Leads on, in another pathway, to: Procollagen triple helix formation

Participating genes (44): COL10A1, COL11A1, COL11A2, COL12A1, COL13A1, COL14A1, COL15A1, COL16A1, COL17A1, COL18A1, COL19A1, COL1A1, COL1A2, COL20A1, COL21A1, COL22A1, COL23A1, COL24A1, COL25A1, COL26A1, COL27A1, COL28A1, COL2A1, COL3A1, COL4A1, COL4A2, COL4A3, COL4A4, COL4A5, COL4A6, COL5A1, COL5A2, COL5A3, COL6A1, COL6A2, COL6A3, COL6A5, COL6A6, COL7A1, COL8A1, COL8A2, COL9A1, COL9A2, COL9A3

These steps make up the pathway: Collagen chain trimerization
Reactome R-HSA-8948216; GO: collagen fibril organization (GO:0030199)

Part of: Collagen biosynthesis and modifying enzymes

The C-propeptides of collagen propeptide chains are essential for the association of three peptide chains into a trimeric but non-helical procollagen. This initial binding event determines the composition of the trimer, brings the individual chains into the correct register and initiates formation of the triple helix at the C-terminus, which then proceeds towards the N-terminus in a zipper-like fashion (Engel & Prockop 1991). Most early refolding studies were performed with collagen type III, which contains a disulfide linkage at the C-terminus of its triple helix (Bächinger et al. 1978, Bruckner et al. 1978) that acts as a permanent linker even after removal of the non-collagenous domains.
Mutations within the C-propeptides further suggest that they are crucial for the correct interaction of the three polypeptide chains and for subsequent correct folding (refs. in Boudko et al. 2011).
Evidence (PubMed): 1867713, 710450, 22001560, 171650